1D-1-Guanidino-1-deoxy-3-dehydro-scyllo-inositol
KEGG compound C04673
Also called: Amidino-3-keto-scyllo-inosamine

[Properties]
- Formula: C7H13N3O5
- Exact mass: 219.0855
- Mol weight: 219.20

[Reactions]
- 1D-1-Guanidino-3-amino-1,3-dideoxy-scyllo-inositol + Pyruvate <=> 1D-1-Guanidino-1-deoxy-3-dehydro-scyllo-inositol + L-Alanine (R03502, EC 2.6.1.56)
- 1-Guanidino-1-deoxy-scyllo-inositol <=> 1D-1-Guanidino-1-deoxy-3-dehydro-scyllo-inositol (R08843)

[Pathways]
- Streptomycin biosynthesis (map00521)
- Biosynthesis of secondary metabolites (map01110)

[Cross-references]
- PubChem: 7254
- ChEBI: 17845
- NIKKAJI: J2.752.845G
